Pathway figure: Differential expression in signalling pathways in luminal A subtype
Paper: Prognostic Significance of WWOX/HIF1A Ratio in Cancer Subtypes: Insights into Metabolism, ECM, and EMT. Izabela Baryła, et al. Biology (Basel). 2025 Sep;14(9). PMC12467568, F10
Possible Homo sapiens genes, matched automatically to the figure's text: AN, LCK, SMO, TERT

Caption: Differential expression in signalling pathways in luminal A subtype. Several signalling pathways are differentially expressed in the Luminal A subtype, with prognostic implications based on the WWOX/HIF1A ratio. Good prognosis tumours predominantly show enrichment in ECM receptor, TNF, JAK-STAT, and PI3K-AKT signalling pathways. In contrast, poor-prognosis tumours are associated with upregulation of cell cycle and genomic damage pathways. Yellow indicates good prognosis, pink signifies poor prognosis, and green indicates genes with unchanged expression
